Vitamin B7 (biotin) biosynthesis in Acetobacter tropicalis
Subsystem of Ankrah2021 - Genome scale metabolic model of Drosophila gut microbe Acetobacter tropicalis (BioModels MODEL2002040004), a genome-scale metabolic model of Acetobacter tropicalis. It holds 15 reactions and 12 genes.

reaction | equation | compartment | EC | gene rule | PMID
Malonyl-CoA methyltransferase | S-Adenosyl-L-methionine + Malonyl-CoA => S-Adenosyl-L-homocysteine + malonyl-CoA methyl ester | cytoplasm | 2.1.1.197 | AtDm6_2887 | -
3-Oxo-glutaryl-[ACP] methyl ester synthase | H+ + Malonyl-[acyl-carrier protein] + malonyl-CoA methyl ester => CO2 + CoA + 3-Oxo-glutaryl-[acyl-carrier protein] methyl ester | cytoplasm | - | AtDm6_2380 | -
3-Oxo-glutaryl-[ACP] methyl ester reductase | H+ + NADPH + 3-Oxo-glutaryl-[acyl-carrier protein] methyl ester => 3-Hydroxyglutaryl-[acyl-carrier protein] methyl ester + NADP+ | cytoplasm | 1.1.1.100 | AtDm6_2984 | -
3-Oxo-glutaryl-[ACP] methyl ester dehydratase | 3-Hydroxyglutaryl-[acyl-carrier protein] methyl ester => Enoylglutaryl-[acyl-carrier protein] methyl ester + H2O | cytoplasm | 4.2.1.59 | AtDm6_0713 | -
Enoylglutaryl-[ACP] methyl ester reductase | Enoylglutaryl-[acyl-carrier protein] methyl ester + H+ + NADPH => Glutaryl-[acyl-carrier protein] methyl ester + NADP+ | cytoplasm | 1.3.1.10 | AtDm6_2953 | -
3-Oxo-pimeloyl-[ACP] methyl ester synthase | Glutaryl-[acyl-carrier protein] methyl ester + H+ + Malonyl-[acyl-carrier protein] => acyl carrier protein + CO2 + 3-Oxo-pimeloyl-[acyl-carrier protein] methyl ester | cytoplasm | 2.3.1.179 | AtDm6_2981 | -
3-Oxo-pimeloyl-[ACP] methyl ester reductase | H+ + NADPH + 3-Oxo-pimeloyl-[acyl-carrier protein] methyl ester => 3-Hydroxypimeloyl-[acyl-carrier protein] methyl ester + NADP+ | cytoplasm | 1.1.1.100 | AtDm6_2984 | -
3-Oxo-pimeloyl-[ACP] methyl ester dehydratase | 3-Hydroxypimeloyl-[acyl-carrier protein] methyl ester => Enoylpimeloyl-[acyl-carrier protein] methyl ester + H2O | cytoplasm | 4.2.1.59 | AtDm6_0713 | -
Enoylpimeloyl-[ACP] methyl ester reductase | Enoylpimeloyl-[acyl-carrier protein] methyl ester + H+ + NADPH => NADP+ + Pimeloyl-[acyl-carrier protein] methyl ester | cytoplasm | 1.3.1.10 | AtDm6_2953 | -
Pimeloyl-[ACP] methyl ester esterase | H2O + Pimeloyl-[acyl-carrier protein] methyl ester => Methanol + Pimeloyl-[acyl-carrier protein] | cytoplasm | 3.1.1.85 | AtDm6_2886 | -
8-amino-7-oxononanoate synthase | L-Alanine + Pimeloyl-[acyl-carrier protein] => 8-Amino-7-oxononanoate + acyl carrier protein + CO2 | cytoplasm | 2.3.1.47 | AtDm6_2284 or AtDm6_2885 | -
Adenosylmethionine-8-amino-7-oxononanoate transaminase | 8-Amino-7-oxononanoate + S-Adenosyl-L-methionine <=> S-Adenosyl-4-methylthio-2-oxobutanoate + 7,8-Diaminononanoate | cytoplasm | 2.6.1.62 | AtDm6_2802 or AtDm6_2883 | -
Dethiobiotin synthase | ATP + CO2 + 7,8-Diaminononanoate => ADP + Dethiobiotin + 3 H+ + Phosphate | cytoplasm | 6.3.3.3 | AtDm6_2887 | -
Biotin synthase | [2Fe-2S] iron-sulfur cluster + S-Adenosyl-L-methionine + Dethiobiotin => [2Fe-1S] desulfurated iron-sulfur cluster + Biotin + 5'-Deoxyadenosine + H+ + L-Methionine | cytoplasm | 2.8.1.6 | AtDm6_2960 | -
8-amino-7-oxononanoate synthase | L-Alanine + H+ + Pimeloyl-CoA => 8-Amino-7-oxononanoate + CO2 + CoA | cytoplasm | 2.3.1.47 | AtDm6_2284 or AtDm6_2885 | -

Genes: AtDm6_2887, AtDm6_2380, AtDm6_2984, AtDm6_0713, AtDm6_2953, AtDm6_2981, AtDm6_2886, AtDm6_2284, AtDm6_2885, AtDm6_2802, AtDm6_2883, AtDm6_2960